# C1y-C8x:O1a-*:C1z+C2y-C8y+C8y; C1z-C8y:O1a-*:C1y+C2x+C6a-C8x+C8x+C6a
KEGG reaction class RC01450 (atom-type changes at the reaction centre, the different atoms and the matched atoms)

[Substrate-product pairs]
* 3-Fluorobenzoate / 3-Fluorocyclohexadiene-cis,cis-1,2-diol-1-carboxylate
* 1,6-Dihydroxy-5-methylcyclohexa-2,4-dienecarboxylate / m-Methylbenzoate

[Reactions]
* 3-Fluorobenzoate + NADH + Oxygen + H+ <=> 3-Fluorocyclohexadiene-cis,cis-1,2-diol-1-carboxylate + NAD+ (R08108)
* m-Methylbenzoate + NADH + Oxygen + H+ <=> 1,6-Dihydroxy-5-methylcyclohexa-2,4-dienecarboxylate + NAD+ (R05665)

[Pathways]
* Fluorobenzoate degradation (rn00364)
* Xylene degradation (rn00622)
* Metabolic pathways (rn01100)
* Microbial metabolism in diverse environments (rn01120)
* Degradation of aromatic compounds (rn01220)

[Orthologs]
* benzoate/toluate 1,2-dioxygenase subunit alpha [EC:1.14.12.10 1.14.12.-] (K05549)
* benzoate/toluate 1,2-dioxygenase subunit beta [EC:1.14.12.10 1.14.12.-] (K05550)
* benzoate/toluate 1,2-dioxygenase reductase component [EC:1.18.1.-] (K05784)
